RHEA:44940: 1-O-alkyl-2,3-diacyl-sn-glycerol + H2O = 1-O-alkyl-3-acyl-sn-glycerol + a fatty acid + H(+)

Participants:
- 1-O-alkyl-2,3-diacyl-sn-glycerol [1-alkyl-2,3-diacyl-sn-glycerol]: CHEBI:76585; formula C5H5O5R3, charge 0; SMILES *OC[C@H](COC(*)=O)OC(*)=O
- H2O [water]: CHEBI:15377; formula H2O, charge 0; SMILES O
- 1-O-alkyl-3-acyl-sn-glycerol [1-alkyl-3-acyl-sn-glycerol]: CHEBI:77274; formula C4H6O4R2, charge 0; SMILES [1*]OC[C@@H](O)COC([3*])=O
- a fatty acid [fatty acid anion]: CHEBI:28868; formula CO2R, charge -1; SMILES *C(=O)[O-]
- H(+) [hydron]: CHEBI:15378; formula H, charge 1; SMILES [H+]
Reaction SMILES (left to right): *OC[C@H](COC(*)=O)OC(*)=O.[H]O[H]>>[1*]OC[C@@H](O)COC([3*])=O.*C(=O)[O-].[H+]
Status: approved, chemically balanced.

Literature: PMID:4854401
